Reaction: beta-L-arabinopyranose (MNXM1369603) + H(+) (MNXM1) + 4-nitrophenol (MNXM526) = p-Nitrophenyl-beta-L-arabinopyranoside (MNXM165059) + H2O (WATER)
Mass and charge balanced.
Compounds:
- beta-L-arabinopyranose (MNXM1369603; chebi:40886), C5H10O5, charge 0, SMILES O[C@@H]1[C@@H](O)[C@@H](O)OC[C@@H]1O
- H(+) (MNXM1; mnx:PROTON), H, charge 1, SMILES [H+]
- 4-nitrophenol (MNXM526; chebi:57917), C6H4NO3, charge -1, SMILES O=[N+]([O-])C1=CC=C([O-])C=C1
- p-Nitrophenyl-beta-L-arabinopyranoside (MNXM165059; sabiorkM:27605), C11H13NO7, charge 0, SMILES O=[N+]([O-])C1=CC=C(O[C@H]2OC[C@H](O)C(O)C2O)C=C1
- H2O (WATER; mnx:WATER), H2O, charge 0, SMILES [H]O[H]

The same reaction in each source database:
- SABIO-RK: H2O + p-Nitrophenyl-beta-L-arabinopyranoside = beta-L-Arabinose + p-Nitrophenol
- SABIO-RK: H2O + p-Nitrophenyl-beta-L-arabinopyranoside = p-Nitrophenol + beta-L-Arabinopyranoside

Names: beta-glucosidase; alpha-galactosidase
EC numbers: 3.2.1.21 (beta-glucosidase); 3.2.1.22 (alpha-galactosidase)
Source identifiers: SABIO-RK 12342, SABIO-RK 12831
MetaNetX MNXR131246
